Organism: Pongo abelii (Sumatran orangutan) (Pongo pygmaeus abelii)

Member: 2-(3-amino-3-carboxypropyl)histidine synthase subunit 2, gene DPH2, UniProt Q5RE82
  Cofactors: [4Fe-4S] cluster
  Function: Required for the first step of diphthamide biosynthesis, a post-translational modification of histidine which occurs in elongation factor 2 (By similarity). DPH1 and DPH2 transfer a 3-amino-3-carboxypropyl (ACP) group from S-adenosyl-L-methionine (SAM) to a histidine residue, the reaction is assisted by a reduction system comprising DPH3 and a NADH-dependent reductase (By similarity). Facilitates the reduction of the catalytic iron-sulfur cluster found in the DPH1 subunit (By similarity).
  Evidence for the pathway: curator inference
Member: Diphthamide biosynthesis protein 3, gene DPH3, UniProt Q5R7N8
  [3Fe-4S](1+)-[protein] + Fe(2+)-[Dph3] = [3Fe-4S](0)-[protein] + Fe(3+)-[Dph3] [RHEA:71235]
  2 [3Fe-4S](0)-[protein] + 2 Fe(2+)-[Dph3] + NADH = 2 [4Fe-4S](1+)-[protein] + 2 [Dph3] + NAD(+) + H(+) [RHEA:71239]
  Cofactors: Fe(2+)
  Location: Cytoplasm. Nucleus
  Evidence for the pathway: curator inference

Pathway: peptidyl-diphthamide biosynthesis (protein modification) in Pongo abelii (Sumatran orangutan) (Pongo pygmaeus abelii).
